Target: CES1
Organism: Homo sapiens
Identifier: P23141
Protein name: Liver carboxylesterase 1

Regulation collected from pathway and interaction resources:
- BMPR2 (Bone morphogenetic protein receptor type-2) acts on CES1 [HPRD, PhosphoPoint; PMID 15188402]
- Signalling regulators without a cited paper, each activates CES1: E2F1, IL2, NFE2L2, TFDP1, TFDP2 [Wang]
- SP1 (Transcription factor Sp1) induces transcription of CES1 [DoRothEA-A, ExTRI, HTRI, HTRIdb, NTNU.Curated, TRRUST, DoRothEA confidence A; PMID 11337511, 11409902, 18305377, 18328811]
- CEBPA (CCAAT/enhancer-binding protein alpha) induces transcription of CES1 [DoRothEA-A, ExTRI, HTRI, HTRIdb, NTNU.Curated, PAZAR, DoRothEA confidence A; PMID 15752068, 18305377]
- NR1I2 (Nuclear receptor subfamily 1 group I member 2) induces transcription of CES1 [HTRI, HTRIdb, DoRothEA confidence D; PMID 19129222]
- Small molecules without a cited paper, each acts on CES1: 60838, 60953 [CancerDrugsDB]
- Binding partners, no direction known: CES1 [HINT, HPRD; PMID 12679808, 12725862, 16081098, 16962139, 17407327, 20051531, 37289586]; GUSB [HPRD, SPIKE; PMID 10562416, 16189514]

Intercellular roles and location: extracellular, intracellular, receptor